RHEA:64452: [histone H3]-lysine(27) N-dimethyltransferase

Enzyme classification: EC 2.1.1.371, [histone H3]-lysine(27) N-dimethyltransferase
Equation: L-lysyl(27)-[histone H3] + 2 S-adenosyl-L-methionine = N(6),N(6)-dimethyl-L-lysyl(27)-[histone H3] + 2 S-adenosyl-L-homocysteine + 2 H(+)
Left side:
- L-lysyl(27)-[histone H3]: GENERIC:15548; reactive part L-lysine residue (CHEBI:29969, position 27)
- 2 x S-adenosyl-L-methionine [S-adenosyl-L-methionine zwitterion]: CHEBI:59789; formula C15H23N6O5S, charge 1; SMILES C[S+](CC[C@H]([NH3+])C(=O)[O-])C[C@H]1O[C@@H](n2cnc3c(N)ncnc32)[C@H](O)[C@@H]1O
Right side:
- N(6),N(6)-dimethyl-L-lysyl(27)-[histone H3]: GENERIC:15539; reactive part N(6),N(6)-dimethyl-L-lysine residue (CHEBI:61976, position 27)
- 2 x S-adenosyl-L-homocysteine [S-adenosyl-L-homocysteine zwitterion]: CHEBI:57856; formula C14H20N6O5S, charge 0; SMILES Nc1ncnc2c1ncn2[C@@H]1O[C@H](CSCC[C@H]([NH3+])C(=O)[O-])[C@@H](O)[C@H]1O
- 2 x H(+) [hydron]: CHEBI:15378; formula H, charge 1; SMILES [H+]
Reaction SMILES (left to right): *N[C@@H](CCCC[NH3+])C(*)=O.C[S+](CC[C@H]([NH3+])C(=O)[O-])C[C@H]1O[C@@H](N2C=NC3=C2N=CN=C3N)[C@H](O)[C@@H]1O.C[S+](CC[C@H]([NH3+])C(=O)[O-])C[C@H]1O[C@@H](N2C=NC3=C2N=CN=C3N)[C@H](O)[C@@H]1O>>*N[C@@H](CCCC[NH+](C)C)C(*)=O.NC1=NC=NC2=C1N=CN2[C@@H]1O[C@H](CSCC[C@H]([NH3+])C(=O)[O-])[C@@H](O)[C@H]1O.NC1=NC=NC2=C1N=CN2[C@@H]1O[C@H](CSCC[C@H]([NH3+])C(=O)[O-])[C@@H](O)[C@H]1O.[H+].[H+]
Status: approved, chemically balanced.
Gene Ontology function: GO:0140952 histone H3K27 dimethyltransferase activity
Cross-references: MetaCyc RXN-21596
Comment: Multi-step reaction: RHEA:60296 + RHEA:60300

Enzymes curated in Swiss-Prot (2 proteins, 2 organisms):
- Homo sapiens (Human): NSD3, Histone-lysine N-methyltransferase NSD3 (Q9BZ95; experimental; PMID:16682010)
- Mus musculus (Mouse): Nsd3, Histone-lysine N-methyltransferase NSD3 (Q6P2L6; by similarity)

Literature: PMID:16682010, PMID:18172012
